Riboflavin biosynthesis in Methanothermobacter thermautotrophicus str. Delta H
Subsystem of Casini2022 - genome scale metabolic model (iMTD22IC) of Methanothermobacter thermautotrophicus Delta H (BioModels MODEL2211290001), a genome-scale metabolic model of Methanothermobacter thermautotrophicus str. Delta H. It holds 10 reactions and 8 genes.

1. ArfA/Gch3: GTP cyclohydrolase III, EC 3.5.4.29
   Guanosine 5'-triphosphate + 3 H2O => 2 Phosphate + 3 Intracellular proton, H+_c + 2-amino-5-formylamino-6-(5-phospho-D-ribosylamino)pyrimidin-4(3H)-one, FAPy  (cytosol)
   Genes: ISG35_04810

2. ArfB: 2-amino-5-formylamino-6-ribosylaminopyrimidin-4(3H)-one 5'-monophosphate deformylase, EC 3.5.1.102
   2-amino-5-formylamino-6-(5-phospho-D-ribosylamino)pyrimidin-4(3H)-one, FAPy + H2O <=> formate + 2,5-diamino-6-(5-phospho-D-ribosylamino)pyrimidin-4(3H)-one, Apy + Intracellular proton, H+_c  (cytosol)
   Genes: ISG35_03015

3. ArfC/RibD: 5-amino-6-(5-phosphoribosylamino)uracil reductase, 2,5-diamino-6-(5-phospho-D-ribosylamino)pyrimidin-4(3H)-one reductase, EC 1.1.1.302
   2,5-diamino-6-(5-phospho-D-ribosylamino)pyrimidin-4(3H)-one, Apy + NADH + Intracellular proton, H+_c <=> 2,5-diamino-6-(5-phospho-D-ribitylamino)pyrimidin-4(3H)-one + NAD+  (cytosol)
   Genes: ISG35_01065

4. 2,5-diamino-6-(5-phospho-D-ribitylamino)pyrimidin-4(3H)-one 2-aminohydrolase, EC 3.5.4.-
   Intracellular proton, H+_c + H2O + 2,5-diamino-6-(5-phospho-D-ribitylamino)pyrimidin-4(3H)-one => 5-Amino-6-(5'-phospho-D-ribitylamino)uracil + Ammonia  (cytosol)

5. 5-amino-6-(5-phospho-D-ribitylamino)uracil phosphohydrolase, EC 3.1.3.104
   5-Amino-6-(5'-phospho-D-ribitylamino)uracil + H2O <=> 5-Amino-6-(1-D-ribitylamino)uracil, 4-(1-D-Ribitylamino)-5-aminouracil, ARP + Phosphate  (cytosol)

6. RibH: 6,7-dimethyl-8-ribityllumazine synthase, EC 2.5.1.78
   5-Amino-6-(1-D-ribitylamino)uracil, 4-(1-D-Ribitylamino)-5-aminouracil, ARP + 3,4-dihydroxy-2-butanone-4-phosphate, 1-deoxy-L-glycero-tetrulose 4-phosphate => DIMETHYL-D-RIBITYL-LUMAZINE + 2 H2O + Phosphate + Intracellular proton, H+_c  (cytosol)
   Genes: ISG35_06630

7. RibC: riboflavin synthase, 6,7-Dimethyl-8-(1-D-ribityl)lumazine:6,7-dimethyl-8-(1-D-ribityl)lumazine 2,3-butanediyltransferase, EC 2.5.1.9
   2 DIMETHYL-D-RIBITYL-LUMAZINE + Intracellular proton, H+_c => 5-Amino-6-(1-D-ribitylamino)uracil, 4-(1-D-Ribitylamino)-5-aminouracil, ARP + RIBOFLAVIN  (cytosol)
   Genes: ISG35_00580

8. RibK: riboflavin kinase, EC 2.7.1.161
   RIBOFLAVIN + Cytidine triphosphate <=> flavin mononucleotide + Cytidine diphosphate + Intracellular proton, H+_c  (cytosol)
   Genes: ISG35_07160

9. RibL: FMN adenylyltransferase, FAD synthase, EC 2.7.7.2
   ATP + flavin mononucleotide => FAD + Diphosphate  (cytosol)
   Genes: ISG35_03960

10. RibB: 3,4-Dihydroxy-2-butanone-4-phosphate synthase, EC 4.1.99.12
   D-Ribulose 5-phosphate => 3,4-dihydroxy-2-butanone-4-phosphate, 1-deoxy-L-glycero-tetrulose 4-phosphate + formate + Intracellular proton, H+_c  (cytosol)
   Genes: ISG35_07155